Organism: Arabidopsis thaliana
Source: PlantGSEA

Genes (35):
AT2G13550, AT1G12010, AT1G20730, AT1G72290, ABCG31, AT1G76830, SAG29, AT5G52390, NAC3, CYP72C1, AT3G13630, AT1G20680, AT3G57250, AT5G46000, AT1G70680, AT1G44970, AT1G44130, AT1G21950, ZF2, CYP702A1, NAC080, AT1G17030, AT4G15610, RHS17, URO,
AT4G11290, RNS3, CEP1, AT2G11405, AGP14, AT4G35030, UPI, AT3G26140, AT5G64190, AT4G18425

Dif1 up-regulated genes (TableS6 PubmedID:17937500)

Gene set: JONES-RHOADES_RE1_UP
The female gametophyte of flowering plants, the embryo sac, develops within the diploid (sporophytic) tissue of the ovule. While embryo sac¨Cexpressed genes are known to be required at NA stages of the fertilization process, the set of embryo sac¨Cexpressed genes has remained poorly defined. In particular, the set of genes responsible for mediating intracellular communication between the embryo sac and the male gametophyte, the pollen grain, is unknown. We used high-throughput cDNA sequencing and whole-genome tiling arrays to compare gene expression in wild-type ovules to that in dif1 ovules, which entirely lack embryo sacs, and myb98 ovules, which are impaired in pollen tube attraction. We identified nearly 400 genes that are downregulated in dif1 ovules. Seventy-eight percent of these embryo sac¨Cdependent genes were predicted to encode for secreted proteins, and 60% belonged to multigenic families. Our results define a large number of candiDate extracellular signaling molecules that may act during embryo sac development or fertilization; less than half of these are represented on the widely used atH1 expression array. In particular, we found that 37 out of 40 genes encoding Domain of Unknown Function 784 (DUF784) domains require the synergid-specific transcription factor MYB98 for expression. Several DUF784 genes were transcribed in synergid cells of the embryo sac, implicating the DUF784 gene family in mediating late stages of embryo sac development or interactions with pollen tubes. The coexpression of highly similar proteins suggests a high degree of functional redundancy among embryo sac genes
Authors: Liming Lai and Xijin Ge
Collection: Literature
